Target: KRTAP5-6
Organism: Homo sapiens
Identifier: Q6L8G9
Protein name: Keratin-associated protein 5-6

Regulation collected from pathway and interaction resources:
- Binding partners, no direction known: CATSPER1 [HuRI, IntAct; PMID 25416956, 32296183]; CREB5 [HuRI, IntAct; PMID 25416956, 32296183]; GLRX3 [HuRI, IntAct; PMID 25416956, 29892012, 32296183]; HOXA1 [HuRI, IntAct; PMID 25416956, 32296183]; KRTAP10-7 [HuRI, IntAct; PMID 25416956, 32296183]; KRTAP10-8 [HuRI, IntAct; PMID 25416956, 32296183]; KRTAP26-1 [HuRI, IntAct; PMID 25416956, 32296183]; KRTAP4-11 [HINT, HuRI; PMID 36949045]; KRTAP4-12 [HuRI, IntAct; PMID 25416956, 32296183]; KRTAP4-2 [HuRI, IntAct; PMID 25416956, 32296183]; KRTAP5-7 [HuRI, IntAct; PMID 32296183]; KRTAP5-9 [HuRI, IntAct; PMID 25416956, 32296183]; KRTAP9-2 [HuRI, IntAct; PMID 25416956, 32296183]; KRTAP9-8 [HuRI, IntAct; PMID 32296183]; LCE2D [HINT, HuRI; PMID 36949045]; NOTCH2NLA [HuRI, IntAct; PMID 25416956, 31515488]; NUFIP2 [HuRI, IntAct; PMID 25416956, 32296183]; OTX1 [HuRI, IntAct; PMID 25416956, 32296183]; RGS20 [HuRI, IntAct; PMID 25416956, 32296183]; SMCP [HuRI, IntAct; PMID 25416956, 32296183]

Intercellular roles and location: intracellular